# CcpC - Bacillales

Organism: Bacillales
Source: RegPrecise 3
Regulator type: Transcription factor
Regulation mode: repressor
Genomes: Oceanobacillus iheyensis HTE831 (2 genes); Bacillus subtilis subsp. subtilis str. 168 (5 genes); Bacillus cereus ATCC 14579 (1 genes); Bacillus licheniformis DSM 13 (2 genes); Bacillus pumilus SAFR-032 (2 genes); Bacillus amyloliquefaciens FZB42 (4 genes)
Most common sites: ATAAGAAAAACTTAT, ATAATATATACTTAT, ATAAGATTTTGTTAT, ATAAGTCGAACTTAT, ATAAAAATTTGTTAT, ATAAAGAAAACTTAT

Regulated gene orthologs, most conserved first:
- citB (Aconitate hydratase ( EC 4.2.1.3 )): 6 of 6 genomes (OB1681, BSU18000, BC3616, BLi02047, BPUM_1699, RBAM_017800)
- ccpC (Transcriptional repressor of citB and citZ, LacI family): 4 of 6 genomes (OB1497, BSU14140, BLi01628, BPUM_1310)
- citZ (Citrate synthase (EC 2.3.3.1)): 2 of 6 genomes (BSU29140, RBAM_026180)
- icd (Isocitrate dehydrogenase [NADP] (EC 1.1.1.42)): 2 of 6 genomes (BSU29130, RBAM_026170)
- mdh (Malate dehydrogenase (EC 1.1.1.37)): 2 of 6 genomes (BSU29120, RBAM_026160)

Biological process: Citrate metabolism
Effector: Citrate
Regulator family: LysR
